Hepcidin induction by BMP2/BMP6 complex signaling (Human)
GO-CAM causal activity model. Organism: Homo sapiens.
Gene products: ACVR2B, BMP2, BMP6, BMPR1A, ERFE, HAMP, SMAD1, SMAD5, SMAD9

Activities in causal order:
1. molecular sequestering activity, enabled by ERFE [direct assay: PMID 31800957]
   input: BMP6 [PMID 31800957]
   occurs in: extracellular region [GO_REF:0000024]
   part of: negative regulation of BMP signaling pathway [PMID 31800957]
   directly negatively regulates (-) step 2 (protein-containing complex cytokine activity) [direct assay: PMID 31800957]

2. cytokine activity, enabled by protein-containing complex (made of BMP2, BMP6) [direct assay: PMID 31800957]
   occurs in: extracellular region [PMID 31800957]
   part of: BMP signaling pathway (part of intracellular iron ion homeostasis) [PMID 31800957]
   directly positively regulates (+) step 3 (ACVR2B activin receptor activity, type II) [direct assay: PMID 31800957]

3. activin receptor activity, type II, enabled by ACVR2B [direct assay: PMID 8395525]
   occurs in: plasma membrane [GO_REF:0000033]
   part of: BMP signaling pathway (part of intracellular iron ion homeostasis) [PMID 31800957]
   directly positively regulates (+) step 4 (BMPR1A transforming growth factor beta receptor activity, type I) [direct assay: PMID 8395525]

4. transforming growth factor beta receptor activity, type I, enabled by BMPR1A [direct assay: PMID 9136927]
   occurs in: plasma membrane [PMID 15657086]
   part of: BMP signaling pathway [PMID 18436533]
   directly positively regulates (+) step 7 (SMAD1 DNA-binding transcription factor activity, RNA polymerase II-specific) [direct assay: PMID 9136927]; step 6 (SMAD5 DNA-binding transcription factor activity, RNA polymerase II-specific) [direct assay: PMID 9136927]; step 5 (SMAD9 DNA-binding transcription factor activity, RNA polymerase II-specific) [direct assay: PMID 9136927]

5. DNA-binding transcription factor activity, RNA polymerase II-specific, enabled by SMAD9 [biological aspect of ancestor: GO_REF:0000033]
   occurs in: nucleus [PMID 19018011]
   part of: BMP signaling pathway (part of intracellular iron ion homeostasis) [PMID 31800957]
   indirectly positively regulates (+) step 8 (HAMP transporter regulator activity) [biological aspect of ancestor: GO_REF:0000033]

6. DNA-binding transcription factor activity, RNA polymerase II-specific, enabled by SMAD5 [biological aspect of ancestor: GO_REF:0000033]
   occurs in: nucleus [PMID 9759503]
   part of: BMP signaling pathway (part of intracellular iron ion homeostasis) [PMID 31800957]
   indirectly positively regulates (+) step 8 (HAMP transporter regulator activity) [biological aspect of ancestor: GO_REF:0000033]

7. DNA-binding transcription factor activity, RNA polymerase II-specific, enabled by SMAD1 [biological aspect of ancestor, direct assay: GO_REF:0000033, PMID 9389648]
   occurs in: nucleus [PMID 8653785]
   part of: BMP signaling pathway (part of intracellular iron ion homeostasis) [PMID 31800957]
   indirectly positively regulates (+) step 8 (HAMP transporter regulator activity) [biological aspect of ancestor, direct assay: GO_REF:0000033, PMID 9389648]

8. transporter regulator activity, enabled by HAMP [direct assay: PMID 29237594]
   occurs in: extracellular region [PMID 37277838]
   part of: intracellular iron ion homeostasis [PMID 15514116]